A compound

[Properties]
* Formula: C22H34O3
* Exact mass: 346.2508
* Mol weight: 346.50

This compound is 3alpha,21-Dihydroxy-D-homo-5beta-pregn-17a(20)-en-11-one.
KEGG compound C14976

[Cross-references]
* PubChem: 17395974
* ChEBI: 79500
* NIKKAJI: J2.791.426H
